Possible Homo sapiens genes, matched automatically to the figure's text: AR, TGFBR2, TGFBR1

Caption: Influence of TGFβ‐SMAD and TGFβ‐TAK1 signalling on adrenoceptor‐mediated pathways in LV heart failure progression. Adrenoceptors (AR) stimulate the expression of genes promoting hypertrophic growth via the transcription factor AP‐1. Under simultaneous presence of SMAD4, the pro‐hypertrophic response to adrenoceptor stimulation is shifted to a pro‐apoptotic gene transcription via AP‐1/SMAD complexes. Also, under TGFβ stimulation of cardiomyocytes, AP‐1 and SMADs mediate apoptosis. In addition to these effects on cardiomyocytes, activation of the TGFβ/SMAD pathway or induction of SMADs via β‐arrestins induces the transcription of fibrotic genes. In contrast to the SMAD pathway, TAK1 activation stimulates hypertrophic growth while inhibiting cardiac necroptosis and apoptosis by interacting with RIP1. Strong β‐adrenoceptor (ADRB) activation results in β‐adrenoceptor desensitization via β‐adrenoceptor /β‐arrestin complexes. This process can be inhibited by TGFβ. Depicted in red are switch molecules that can modulate the response of the cell to receptor stimulation and thereby influence the outcome of this stimulation on the remodelling process.
Paper: Molecular switches under TGFβ signalling during progression from cardiac hypertrophy to heart failure. J Heger, et al. Br J Pharmacol. 2016 Jan;173(1):3-14. PMC4813390, F3
Pathway figure: Influence of TGFB‐SMAD and TGFB‐TAK1 signalling on adrenoceptor‐mediated pathways in LV heart failure progression
